Pknox2 (MGI:MGI:2445415)
Organism: Mus musculus
Type: Gene Ontology causal activity model

Annotated activities:
- Pknox2 has DNA binding [direct assay: PMID 12412021]
- Pknox2 has actin filament binding [direct assay: PMID 15339927]
- Pknox2 has actin monomer binding [direct assay: PMID 15339927]
- Pknox2 acts causally upstream of or within regulation of transcription by RNA polymerase II [genetic interaction: PMID 17049510]
- Pknox2 has sequence-specific DNA binding; input Pax6 [genetic interaction: PMID 17049510]
- Pknox2 has sequence-specific DNA binding [direct assay: PMID 16847320]
Other statements:
- Pknox2 (located in actin cytoskeleton) [direct assay: PMID 15339927]
- Pknox2 (located in cytoplasm) [direct assay: PMID 12412021]
- Pknox2 (located in microtubule cytoskeleton) [direct assay: PMID 15339927]
- Pknox2 (located in nucleus (part of embryo; part of mesenchymal stem cell)) [direct assay: PMID 15339927]
- Pknox2 (located in nucleus (part of pancreas primordium; part of epithelial cell)) [direct assay: PMID 17049510]
- Pknox2 (located in nucleus (part of pancreas primordium; part of mesenchymal stem cell)) [direct assay: PMID 17049510]